Organism: Homo sapiens

Subunits:
Eukaryotic translation initiation factor 3 subunit A (EIF3A, UniProt Q14152). Component of the eukaryotic translation initiation factor 3 (eIF-3) complex, which is required for several steps in the initiation of protein synthesis. The eIF-3 complex associates with the 40S ribosome and facilitates the recruitment of eIF-1, eIF-1A, eIF-2:GTP:methionyl-tRNAi and eIF-5 to form the 43S preinitiation complex (43S PIC). The eIF-3 complex stimulates mRNA recruitment to the 43S PIC and scanning of the mRNA for AUG recognition. The eIF-3 complex is also required for disassembly and recycling of post-termination ribosomal complexes and subsequently prevents premature joining of the 40S and 60S ribosomal subunits prior to initiation.
Eukaryotic translation initiation factor 3 subunit B (EIF3B, UniProt P55884). Component of the eukaryotic translation initiation factor 3 (eIF-3) complex, which is required for several steps in the initiation of protein synthesis. The eIF-3 complex associates with the 40S ribosome and facilitates the recruitment of eIF-1, eIF-1A, eIF-2:GTP:methionyl-tRNAi and eIF-5 to form the 43S pre-initiation complex (43S PIC). The eIF-3 complex stimulates mRNA recruitment to the 43S PIC and scanning of the mRNA for AUG recognition. The eIF-3 complex is also required for disassembly and recycling of post-termination ribosomal complexes and subsequently prevents premature joining of the 40S and 60S ribosomal subunits prior to initiation.
Eukaryotic translation initiation factor 3 subunit G (EIF3G, UniProt O75821). Component of the eukaryotic translation initiation factor 3 (eIF-3) complex, which is required for several steps in the initiation of protein synthesis. The eIF-3 complex associates with the 40S ribosome and facilitates the recruitment of eIF-1, eIF-1A, eIF-2:GTP:methionyl-tRNAi and eIF-5 to form the 43S preinitiation complex (43S PIC). The eIF-3 complex stimulates mRNA recruitment to the 43S PIC and scanning of the mRNA for AUG recognition. The eIF-3 complex is also required for disassembly and recycling of post-termination ribosomal complexes and subsequently prevents premature joining of the 40S and 60S ribosomal subunits prior to initiation. This subunit can bind 18S rRNA.
Eukaryotic translation initiation factor 3 subunit I (EIF3I, UniProt Q13347). Component of the eukaryotic translation initiation factor 3 (eIF-3) complex, which is required for several steps in the initiation of protein synthesis. The eIF-3 complex associates with the 40S ribosome and facilitates the recruitment of eIF-1, eIF-1A, eIF-2:GTP:methionyl-tRNAi and eIF-5 to form the 43S preinitiation complex (43S PIC). The eIF-3 complex stimulates mRNA recruitment to the 43S PIC and scanning of the mRNA for AUG recognition. The eIF-3 complex is also required for disassembly and recycling of post-termination ribosomal complexes and subsequently prevents premature joining of the 40S and 60S ribosomal subunits prior to initiation.

Enzyme or complex: EIF3 core complex (EIF3A, EIF3B, EIF3G, EIF3I)